An enzyme

The enzyme described above: Deleted entry
EC 1.1.1.74
Class: Oxidoreductases > Acting on the CH-OH group of donors > With NAD+ or NADP+ as acceptor

## Comment
* Deleted entry: D-aminopropanol dehydrogenase (reaction due to EC 1.1.1.4 (R,R)-butanediol dehydrogenase)

## History
* EC 1.1.1.74 created 1972, deleted 1976
